Reaction: Maleylacetate (MNXM1093340) = Trans-dienelactone (MNXM1094303) + H2O (WATER)
Not balanced or not checked.
Compounds:
- Maleylacetate (MNXM1093340; biggM:malac)
- Trans-dienelactone (MNXM1094303; biggM:trdiel)
- H2O (WATER; mnx:WATER), H2O, charge 0, SMILES [H]O[H]

The same reaction in each source database:
- BiGG: H+ + Maleylacetate = H2O H2O + Trans-dienelactone

Names: RXN-9868

Source identifiers: BiGG DIEHLAC
MetaNetX MNXR155831
